Dnlz (MGI:MGI:106559)
GO-CAM causal activity model. Organism: Mus musculus.

Other statements:
- Dnlz (located in mitochondrion) [high throughput direct assay: PMID 18614015]